Pathway figure: Metabolic changes accompanying the loss of fumarate hydratase and malate–quinone oxidoreductase in the asexual blood stage of Plasmodium falciparum
Paper: Metabolic changes accompanying the loss of fumarate hydratase and malate–quinone oxidoreductase in the asexual blood stage of Plasmodium falciparum. Krithika Rajaram, et al. J Biol Chem. 2022 May;298(5):101897. PMC9118666, F10

Caption: Model of metabolic changes in Plasmodium falciparum–infected RBCs to accommodate the loss of FH and MQO. The disruption of FH and MQO abolishes oxaloacetate production in the mitochondrion and downstream steps in the TCA cycle. Since parasite-generated fumarate can no longer be consumed in the mitochondrion, ΔFM-infected RBCs reduce cellular fumarate levels by lowering flux through the purine salvage pathway and by reverse flux through hARSL or a functionally similar parasite enzyme. Gray dotted lines indicate the predicted transport of metabolites; wide green arrows and narrow orange arrows represent an increase and decrease in pathway flux, respectively. AAT, aspartate aminotransferase; ADSL, adenylosuccinate lyase; ADSS, adenylosuccinate synthetase; DTC, di/tricarboxylic acid transporter; FAD+/FADH, flavin adenine dinucleotide/reduced; FH, fumarate hydratase; ΔFM, double knockout mutant of FH and MQO; hARSL, human argininosuccinate lyase; KDH, α-ketoglutarate dehydrogenase; MDH, malate dehydrogenase; MQO, malate–quinone oxidoreductase; PEP, phosphoenolpyruvate; PEPC, phosphoenolpyruvate carboxylase; RBC, red blood cell; SCS, succinate synthase; SDH, succinate dehydrogenase; TCA, tricarboxylic acid.
